# KIF3B mutation
KEGG variant 9371v1, Homo sapiens
Type: Loss of function
Gene: KIF3B  kinesin-like protein KIF3B

## Variations
* mutations; OmimVar: 603754

## Networks
* Cytoskeleton in neurons (nt06541)

## Diseases
* Retinitis pigmentosa (H00527)

## References
* Cogne B et al. Mutations in the Kinesin-2 Motor KIF3B Cause an Autosomal-Dominant Ciliopathy. Am J Hum Genet 106:893-904 (2020) doi:10.1016/j.ajhg.2020.04.005
* Adams JM et al. Characterization of the disease-causing mechanism of KIF3B mutations from ciliopathy patients. Front Mol Biosci 11:1327963 (2024) doi:10.3389/fmolb.2024.1327963
